Kinetic measurements of one enzymatic reaction
Arabidopsis thaliana: beta-glucosidase (EC 3.2.1.21), BGLU46 (O80690). Source: Arabidopsis thaliana beta-Glucosidases BGLU45 and BGLU46 hydrolyse monolignol glucosides (PMID 16814332).
  forward direction; tissue shoot
Aspergillus awamori: xylan 1,4-beta-xylosidase (EC 3.2.1.37).
  forward direction; rate law Competitive inhibition; pH 4.5, 37 °C; concentration(Xylotriose) 0.00012 to 0.0096 M, Ki(Xylotriose) 0.0012 M, Km(p-Nitrophenyl-beta-D-xylopyranoside) 0.00025 ± 7e-05 M
  forward direction; rate law Competitive inhibition; pH 4.5, 37 °C; concentration(Xylobiose) 0.00011 to 0.0088 M, Ki(Xylobiose) 0.0011 M, Km(p-Nitrophenyl-beta-D-xylopyranoside) 0.00025 ± 7e-05 M
  forward direction; rate law Competitive inhibition; pH 4.5, 37 °C; Km(p-Nitrophenyl-beta-D-xylopyranoside) 0.00025 ± 7e-05 M, Ki(Xylose) 0.0077 M, concentration(Xylose) 0.00077 to 0.0616 M
  forward direction; concentration(p-Nitrophenyl-beta-D-xylopyranoside) 0 to 0.08 M, kcat 70 ± 5 s^-1
  forward direction; rate law Michaelis-Menten; pH 4.5, 37 °C; Km(p-Nitrophenyl-beta-D-xylopyranoside) 0.00025 ± 7e-05 M, concentration(p-Nitrophenyl-beta-D-xylopyranoside) 5e-05 to 0.0025 M, kcat 17.5 ± 2 s^-1, kcat/Km(p-Nitrophenyl-beta-D-xylopyranoside) 7e+04 M^-1 s^-1
  forward direction; rate law Michaelis-Menten; concentration(p-Nitrophenyl-beta-D-xylopyranoside) 0 to 0.005 M, Km(p-Nitrophenyl-beta-D-xylopyranoside) 0.00025 ± 7e-05 M, kcat 10 ± 2 s^-1
Aspergillus niger: xylan 1,4-beta-xylosidase (EC 3.2.1.37).
  forward direction; rate law Michaelis-Menten; pH 4, 65 °C; Vmax 0.0004065 M s^-1, kcat 36.08 s^-1, concentration(p-Nitrophenyl-beta-D-xylopyranoside) 0.0001 to 0.002 M, Km(p-Nitrophenyl-beta-D-xylopyranoside) 0.00117 M, kcat/Km(p-Nitrophenyl-beta-D-xylopyranoside) 3.084e+04 M^-1 s^-1
  forward direction; rate law Michaelis-Menten; recombinant; pH 4.8, 37 °C; concentration(p-Nitrophenyl-beta-D-xylopyranoside) 0.0001 to 0.0032 M, Km(p-Nitrophenyl-beta-D-xylopyranoside) 0.0002548 ± 6.8e-06 M, kcat 13.7 ± 0.7 s^-1, concentration(unknown compound) 0.0015 mg/ml
  forward direction; rate law Competitive inhibition; recombinant; pH 4.8, 37 °C; concentration(unknown compound) 0.0015 mg/ml, concentration(D-Xylose) 0.00333 to 0.04 M, concentration(p-Nitrophenyl-beta-D-xylopyranoside) 0.0001 to 0.0032 M, Ki(D-Xylose) 0.00335 ± 0.00078 M
  forward direction; rate law Competitive inhibition; recombinant; pH 5, 50 °C; concentration(D-Xylose) 0 to 0.02 M, Ki(D-Xylose) 0.00833 M, concentration(p-Nitrophenyl-beta-D-xylopyranoside) 0.002 M
  forward direction; rate law Competitive inhibition; recombinant; pH 5, 50 °C; concentration(p-Nitrophenyl-beta-D-xylopyranoside) 0.002 M, Ki(Xylobiose) 0.00641 M, concentration(Xylobiose) 0 to 0.02 M
Aureobasidium pullulans: xylan 1,4-beta-xylosidase (EC 3.2.1.37), xylI (D4AHT5). Source: Cell-associated beta-xylosidase from Aureobasidium pullulans ATCC 20524: Purification, properties, and characterization of the encoding gene (PMID 20547381).
  forward direction; rate law Michaelis-Menten; pH 3.5, 70 °C; Km(p-Nitrophenyl-beta-D-xylopyranoside) 0.0035 M, Vmax 0.004383 mol s^-1 g^-1, concentration(p-Nitrophenyl-beta-D-xylopyranoside) 0.00025 to 0.005 M
Bacillus thermodenitrificans: xylan 1,4-beta-xylosidase (EC 3.2.1.37).
  forward direction; rate law Michaelis-Menten; pH 7, 60 °C; Km(p-Nitrophenyl-beta-D-xylopyranoside) 0.0028 M, Vmax 6.933e-05 mol s^-1 g^-1, kcat 262 s^-1, concentration(p-Nitrophenyl-beta-D-xylopyranoside) 0.0005 to 0.01 M, kcat/Km(p-Nitrophenyl-beta-D-xylopyranoside) 9.4e+04 M^-1 s^-1, concentration(unknown compound) 0.015 mg/ml
Bacteroides ovatus: alpha-N-arabinofuranosidase (EC 3.2.1.55), BACOVA_02654 (A7LXT8). Source: A discrete genetic locus confers xyloglucan metabolism in select human gut Bacteroidetes (PMID 24463512).
  forward direction; rate law Michaelis-Menten; recombinant; pH 6, 37 °C; kcat 0.25 ± 0.005 s^-1, concentration(p-Nitrophenyl-beta-D-xylopyranoside) 0 to 0.01 M, Km(p-Nitrophenyl-beta-D-xylopyranoside) 0.00658 ± 0.00021 M, kcat/Km(p-Nitrophenyl-beta-D-xylopyranoside) 39 M^-1 s^-1, concentration(unknown compound) 2e-07 to 2e-06 M
Geobacillus stearothermophilus: xylan 1,4-beta-xylosidase (EC 3.2.1.37), xynB2 (Q09LZ0). Source: Stereochemistry of family 52 glycosyl hydrolases: a beta-xylosidase from Bacillus stearothermophilus T-6 is a retaining enzyme (PMID 11322943).
  forward direction; recombinant; pH 7, 40 °C; kcat 14.6 s^-1, Km(p-Nitrophenyl-beta-D-xylopyranoside) 0.0002 M, kcat/Km(p-Nitrophenyl-beta-D-xylopyranoside) 7.28e+04 M^-1 s^-1
  forward direction
Geobacillus stearothermophilus: xylan 1,4-beta-xylosidase (EC 3.2.1.37), xynB (Q9ZFM2). Source: Biochemical characterization and identification of the catalytic residues of a family 43 beta-D-xylosidase from Geobacillus stearothermophilus T-6 (PMID 15628881).
  forward direction; recombinant; pH 7, 40 °C; Km(p-Nitrophenyl-beta-D-xylopyranoside) 0.017 M, kcat 57 s^-1, kcat/Km(p-Nitrophenyl-beta-D-xylopyranoside) 3300 M^-1 s^-1
  forward direction
Homo sapiens: beta-glucosidase (EC 3.2.1.21), GBA3 (Q9H227). Source: Functional expression of human liver cytosolic b-glucosidase in Pichia pastoris (PMID 11784319).
  forward direction; tissue liver; rate law Michaelis-Menten; recombinant; pH 6.5, 37 °C; kcat 0.75 ± 0.02 s^-1, kcat/Km(p-Nitrophenyl-beta-D-xylopyranoside) 480 M^-1 s^-1, Km(p-Nitrophenyl-beta-D-xylopyranoside) 0.00158 ± 0.00014 M
Medicago sativa: xylan 1,4-beta-xylosidase (EC 3.2.1.37), Xyl1 (A5JTQ2). Source: Molecular cloning of a bifunctional beta-xylosidase/alpha-L-arabinosidase from alfalfa roots: heterologous expression in Medicago truncatula and substrate specificity of the purified enzyme (PMID 17615411).
  forward direction; tissue root; rate law Michaelis-Menten; recombinant; pH 5, 37 °C; Km(p-Nitrophenyl-beta-D-xylopyranoside) 0.00059 M, kcat 0.96 s^-1, kcat/Km(p-Nitrophenyl-beta-D-xylopyranoside) 1630 M^-1 s^-1, concentration(p-Nitrophenyl-beta-D-xylopyranoside) 0.0001 to 0.004 M
Neurospora crassa: xylan 1,4-beta-xylosidase (EC 3.2.1.37). Source: Mode of action and properties of xylanase and beta-Xylosidase from Neurospora crassa (PMID 18555300).
  forward direction; pH 4.8, 40 °C; concentration(unknown compound) 0.02 mg/ml, Km(p-Nitrophenyl-beta-D-xylopyranoside) 4.7e-05 M
Oryza sativa: beta-glucosidase (EC 3.2.1.21), BGLU7 (Q75I93). Source: Beta-glucosidase, exo-beta-glucanase and pyridoxine transglucosylase activities of rice BGlu1 (PMID 14692878).
  forward direction; rate law Michaelis-Menten; recombinant; pH 5, 30 °C; kcat/Km(p-Nitrophenyl-beta-D-xylopyranoside) 880 ± 70 M^-1 s^-1, Km(p-Nitrophenyl-beta-D-xylopyranoside) 0.00129 ± 0.00011 M, kcat 1.14 ± 0.01 s^-1
Secale cereale: beta-glucosidase (EC 3.2.1.21).
  forward direction; pH 5.5, 30 °C; Vmax 7.82e-05 katal g^-1, Km(p-Nitrophenyl-beta-D-xylopyranoside) 0.00317 M
Talaromyces emersonii: xylan 1,4-beta-xylosidase (EC 3.2.1.37).
  forward direction; rate law Michaelis-Menten; recombinant; pH 4, 40 °C; kcat 0.017 ± 0.0005 s^-1, Km(p-Nitrophenyl-beta-D-xylopyranoside) 6e-05 ± 1e-05 M, concentration(p-Nitrophenyl-beta-D-xylopyranoside) 0.0001 to 0.006 M
  forward direction; rate law Competitive inhibition; recombinant; pH 4, 40 °C; Ki(Xylose) 0.0013 M, concentration(Xylose) 0.0005 to 0.006 M, concentration(p-Nitrophenyl-beta-D-xylopyranoside) 5e-05 to 0.005 M
Talaromyces thermophilus: xylan 1,4-beta-xylosidase (EC 3.2.1.37).
  forward direction; rate law Michaelis-Menten; pH 7, 50 °C; Vmax 8.167e-07 mol s^-1 g^-1, concentration(p-Nitrophenyl-beta-D-xylopyranoside) 0.0005 to 0.02 M, Km(p-Nitrophenyl-beta-D-xylopyranoside) 0.00237 M
Trichoderma reesei: xylan 1,4-beta-xylosidase (EC 3.2.1.37).
  forward direction; rate law Michaelis-Menten; recombinant; pH 4, 40 °C; concentration(p-Nitrophenyl-beta-D-xylopyranoside) 0.0001 to 0.006 M, kcat 0.0147 ± 0.0006 s^-1, Km(p-Nitrophenyl-beta-D-xylopyranoside) 0.0008 ± 6e-06 M
  forward direction; rate law Competitive inhibition; recombinant; pH 4, 40 °C; Ki(Xylose) 0.0024 M, concentration(Xylose) 0.0005 to 0.006 M, concentration(p-Nitrophenyl-beta-D-xylopyranoside) 5e-05 to 0.005 M
Triticum aestivum: beta-glucosidase (EC 3.2.1.21).
  forward direction; pH 5.5, 30 °C; Km(p-Nitrophenyl-beta-D-xylopyranoside) 0.00311 M, Vmax 3.5e-05 katal g^-1

Reaction: H2O + p-Nitrophenyl-beta-D-xylopyranoside <-> beta-D-Xylose + p-Nitrophenol (SABIO-RK)
MetaNetX Reaction: MNXR133106